MNXR200018: reaction in the MetaNetX namespace

Reaction: (R)-benzodiazepinedione + an [aryl-carrier-protein] domain within AnaPS NRPS + H2O = anthraniloyl-[AnaPS NRPS] + L-tryptophan
Mass and charge balanced.
Compounds:
- (R)-benzodiazepinedione (MNXM1100947; chebi:188914), C18H15N3O2, charge 0, SMILES O=C1N[C@H](CC2=CNC3=C2C=CC=C3)C(=O)NC2=C1C=CC=C2
- an [aryl-carrier-protein] domain within AnaPS NRPS (MNXM1562726; metacycM:ArCP-IN-NRPS-AnsPS), C14H25N3O8PS*2, charge -1, SMILES [*]N[C@@H](COP(=O)([O-])OCC(C)(C)[C@@H](O)C(=O)NCCC(=O)NCCS)C([*])=O
- H2O (WATER; mnx:WATER), H2O, charge 0, SMILES [H]O[H]
- anthraniloyl-[AnaPS NRPS] (MNXM1562704; metacycM:Anthraniloyl-AnaPS), C21H30N4O9PS*2, charge -1, SMILES [*]N[C@@H](COP(=O)([O-])OCC(C)(C)[C@@H](O)C(=O)NCCC(=O)NCCSC(=O)C1=CC=CC=C1N)C([*])=O
- L-tryptophan (MNXM741553; chebi:57912), C11H12N2O2, charge 0, SMILES [NH3+][C@@H](CC1=CNC2=C1C=CC=C2)C(=O)[O-]

The same reaction in each source database:
- MetaCyc RXN-23391: anthraniloyl-[AnaPS NRPS] + L-tryptophan => (R)-benzodiazepinedione + an [aryl-carrier-protein] domain within AnaPS NRPS + H2O
